Source: MetaCyc pathway diagram

Processes:
1. L-homoserine + acetyl-CoA <=> O-acetyl-L-homoserine + coenzyme A
   catalysed by: MetX; homoserine O-acetyltransferase (inhibited by SAM, met, SeMet, α-methylmethionine, L-ethionine, trifluoromethionine); Met2 (inhibited by cys, SAM, SAH, O-succinyl-L-homoserine, O-phospho-L-homoserine, L-homocysteine, penicillamine, O-acetyl-L-homoserine, O-acetyl-L-serine); MetA
2. O-acetyl-L-homoserine + hydrogen sulfide <=> L-homocysteine + H+ + acetate
   catalysed by: Met17 (needs or is activated by PLP) (inhibited by phenylhydrazine, semicarbazide, hydroxylamine, met, L-homoserine, L-penicillamine, O-succinyl-L-homoserine); MetY; MetY (inhibited by met, SAM); O-acetylhomoserine sulfhydrylase (needs or is activated by PLP) (inhibited by L-homoserine, O-acetyl-L-serine, met)

Pathway name: L-homocysteine biosynthesis

Identifier: PWY-5344
